Organism: Homo sapiens

Receptors in cell-cell communication lists:
ADAM21 (Disintegrin and metalloproteinase domain-containing protein 21): listed by Cellinker (via LIANA)
CEACAM4 (Cell adhesion molecule CEACAM4): listed by Cellinker (via LIANA)
FCRL1 (Fc receptor-like protein 1): listed by Cellinker (via LIANA)
FLRT2 (Leucine-rich repeat transmembrane protein FLRT2): listed by Cellinker (via LIANA)
ILDR2 (Immunoglobulin-like domain-containing receptor 2): listed by Cellinker (via LIANA)
KIR2DS5 (Killer cell immunoglobulin-like receptor 2DS5): listed by Cellinker (via LIANA)
LILRB1 (Leukocyte immunoglobulin-like receptor subfamily B member 1): listed by Cellinker (via LIANA)
MUC15 (Mucin-15): listed by Cellinker (via LIANA)
NRP2 (Neuropilin-2): listed by Cellinker (via LIANA)
VEGFC (Vascular endothelial growth factor C): listed by HPMR (via LIANA); most lists have ligand and receptor the other way round

Ligand: FLT4
Protein name: Vascular endothelial growth factor receptor 3